Toxicity of botulinum toxin type C (botC)

Organism: Homo sapiens
Source: Reactome R-HSA-5250971

Part of: Clostridium neurotoxicity

Botulinum toxin type C (botC, also known as BoNT/C) is only very rarely associated with human disease (Hatheway 1995) and a pathway by which it might enter the circulation from the human gut has not been described. Nevertheless, the toxin itself, a disulfide-bonded heavy chain (HC) - light chain (LC) heterodimer (“dichain”), is capable of binding to neurons by interactions with cell surface gangliosides (Karalewitz et al. 2012), the bound toxin can enter synaptic vesicles and release its LC moiety into the cytosol of targeted cells (Montal 2010), and the botC LC can cleave synaptosomal associated protein 25 (SNAP25) and syntaxin 1 (STX1) on the cytosolic face of the neuronal plasma membrane (Foran et al. 1996). These four events are annotated here.
References, PMID: 23027864, 8611567, 20233039, 8542759

Steps in order:

1. botC HC:LC binds GT1b on the target cell surface
The botulinum toxin type C disulfide-bonded heavy chain - light chain heterodimer (“dichain”) (botC HC:LC, encoded by the C. botulinum botC1 gene) binds two molecules of GT1b ganglioside on the plasma membrane of a human target cell (Karalewitz et al. 2012).
Reaction: botC HC:LC dimer [extracellular region] + 2 GT1b ganglioside [plasma membrane] => botC:GT1b [plasma membrane]
Where:
  botC HC:LC dimer = complex of BoNT Heavy chain Type C (Unknown), BoNT/C LC:Zn2+ disulfide bonded
  BoNT Heavy chain Type C (Unknown): with L-cystine (cross-link) at 453
  BoNT/C LC:Zn2+ disulfide bonded = complex of botC LC disulfide bonded (Unknown), Zn2+
  botC LC disulfide bonded (Unknown): with L-cystine (cross-link) at 437
  GT1b ganglioside = ganglioside GT1b
  botC:GT1b = complex of 2 GT1b ganglioside, BoNT/C HC:LC dimer
  BoNT/C HC:LC dimer = complex of BoNT Heavy chain Type C (Unknown), BoNT/C LC:Zn2+ disulfide bonded
References, PMID: 23027864
Next: step 2

2. botC:GT1b internalized from target cell plasma membrane to synaptic vesicle membrane
Synaptic vesicles re-form rapidly after exocytosis, carrying vesicle membrane proteins that had been exposed on the cell surface by exocytosis back into the cell (Sudhoff 2004). The botulinum toxin type C disulfide-bonded heavy chain - light chain heterodimer (botC HC:LC) bound to ganglioside GT1b is inferred to be taken up as well, delivering it to the re-formed synaptic vesicle.
Reaction: botC:GT1b [plasma membrane] => botC:GT1b [synaptic vesicle membrane]
References, PMID: 15217342
Next: step 3

3. botC HC transports botC LC from target cell synaptic vesicle membrane to cytosol
By analogy to the process described for botulinum toxin type A (Koriazova and Montal 2003; Montal 2010), acidification, a normal step in synaptic vesicle recycling, is inferred to cause a conformational change in the botulinum toxin type C disulfide-bonded heavy chain - light chain dimer (botC HC:LC) it contains, allowing the HC part of the toxin to function as a channel through which its LC part is extruded into the neuronal cytosol. The HC - LC disulfide bond is cleaved. Recent studies in vitro suggest that GT1b ganglioside associated with the toxin may play a role in this process (Sun et al. 2012).
Reaction: botC:GT1b [synaptic vesicle membrane] => botC HC (Unknown) [synaptic vesicle membrane] + GT1b ganglioside [synaptic vesicle membrane] + botC LC:Zn2+ [cytosol]
Catalysed by: botC:GT1b [synaptic vesicle membrane], transmembrane protein transporter activity (active unit: botE HC disulfide bonded)
Activated by: H+ [synaptic vesicle lumen]
Where:
  botC LC:Zn2+ = complex of botC LC (Unknown), Zn2+
References, PMID: 20233039, 12459720, 22720883
Next: step 5, step 4

4. botC LC cleaves target cell STX1
Botulinum toxin type C light chain (botC LC), in the cytosol of a target cell, catalyzes the removal of an aminoterminal peptide from syntaxin 1 (STX1). botC LC is a zinc metalloprotease (Blasi et al. 1993; Foran et al. 1994). STX1 is associated with the cytosolic face of the target cell plasma membrane where it forms part of a complex required for synaptic vesicle docking and exocytosis. Its cleavage by botulinum toxin blocks synaptic vesicle fusion with the plasma membrane and neurotransmitter release (Sudhof et al, 1993; Sudhof 2004).
Reaction: STX1 [plasma membrane] => STX1(1-?) [cytosol] + STX1(?-288) [plasma membrane]
Catalysed by: botC LC:Zn2+ [cytosol], metalloendopeptidase activity (EC 3.4.24.-)
Where:
  STX1 = any of STX1A, STX1B
  STX1(1-?) = any of STX1A(1-?), STX1B(1-?)
  STX1(?-288) = any of STX1A(?-288), STX1B(?-288)
References, PMID: 8402889, 7901002, 8611567, 15217342

5. botC LC cleaves target cell SNAP25
Botulinum toxin type C light chain (botC LC), in the cytosol of a target cell, catalyzes the removal of a carboxyterminal peptide from synaptosomal associated protein 25 (SNAP25). botC LC is a zinc metalloprotease (Foran et al. 1994; Vaidyanathan et al. 1999). SNAP25 is associated with the cytosolic face of the target cell plasma membrane where it forms part of a complex required for synaptic vesicle docking and exocytosis. Its cleavage by botulinum toxin blocks synaptic vesicle fusion with the plasma membrane and neurotransmitter release (Sudhof et al, 1993; Sudhof 2004).
Reaction: SNAP25 {S-palmitoyl-L-cysteine at 85, S-palmitoyl-L-cysteine at 88, S-palmitoyl-L-cysteine at 90, S-palmitoyl-L-cysteine at 92} [plasma membrane] => SNAP25(1-198) {S-palmitoyl-L-cysteine at 85, S-palmitoyl-L-cysteine at 88, S-palmitoyl-L-cysteine at 90, S-palmitoyl-L-cysteine at 92} [plasma membrane] + SNAP25(199-206) [cytosol]
Catalysed by: botC LC:Zn2+ [cytosol], metalloendopeptidase activity (EC 3.4.24.-)
References, PMID: 8402889, 8611567, 15217342, 9886085

Participating genes (3): SNAP25, STX1A, STX1B
Clostridium phage c-st genes: Unknown